SLC6A6: pathway-derived functional interactions
Reactome functional interaction network. Organism: Homo sapiens.

SLC6A6 is acted on by [expression control] WT1.